FIG4, phosphatidylinositol-3,5-bisphosphate 5-phosphatase (Saccharomyces cerevisiae S288c)

Lipid-related gene in the LIPID MAPS Proteome Database (LMP007276). Gene ID 855392. UniProt P42837.

Synonyms: -
Alternate names: phosphatidylinositol-3,5-bisphosphate 5-phosphatase
EC Number: 3.1.3.-
Catalytic Activity: 1-phosphatidyl-1D-myo-inositol 3,5- bisphosphate + H(2)O = 1-phosphatidyl-1D-myo-inositol 3-phosphate + phosphate. {ECO:0000269 PubMed:14528018}.
Cofactor: Name=Mg(2+); Xref=ChEBI:CHEBI:18420; Evidence={ECO:0000269 PubMed:14528018};
Function: The PI(3,5)P2 regulatory complex regulates both the synthesis and turnover of phosphatidylinositol 3,5-bisphosphate (PtdIns(3,5)P2). Major enzyme required for hyperosmotic shock- induced turnover of PtdIns(3,5)P2 and requires VAC14 for this function. In vivo, mediates turnover of PtdIns(3,5)P2 at the vacuole membrane necessary for vacuolar size control. In vitro, catalyzes the removal of phosphate from the fifth hydroxyl of the myo-inositol ring of phosphatidylinositol 3,5-bisphosphate. {ECO:0000269 PubMed:11950935, ECO:0000269 PubMed:14528018, ECO:0000269 PubMed:16492811, ECO:0000269 PubMed:19037259}.
Similarity: Contains 1 SAC domain. {ECO:0000255 PROSITE- ProRule:PRU00183}.
Subcellular Location: Vacuole membrane {ECO:0000269 PubMed:11950935, ECO:0000269 PubMed:14528018, ECO:0000269 PubMed:18653468, ECO:0000269 PubMed:19037259}; Peripheral membrane protein {ECO:0000269 PubMed:11950935, ECO:0000269 PubMed:14528018, ECO:0000269 PubMed:18653468, ECO:0000269 PubMed:19037259}. Note=Localized to the limiting membrane of the vacuole. Localization requires VAC14 and FAB1.
Subunit: Component of the PI(3,5)P2 regulatory complex, composed of ATG18, FIG4, FAB1, VAC14 and VAC7. VAC14 nucleates the assembly of the complex and serves as a scaffold. {ECO:0000269 PubMed:18653468, ECO:0000269 PubMed:19037259}.
BioCyc pathways: phosphatidylinositol phosphate biosynthesis
Reactome pathways: Synthesis of PIPs at the early endosome membrane; Synthesis of PIPs at the Golgi membrane; Synthesis of PIPs at the late endosome membrane
GO function: phosphatidylinositol-3,5-bisphosphate 5-phosphatase activity (IDA)
GO process: phosphatidylinositol-3-phosphate biosynthetic process (IDA); phosphatidylinositol dephosphorylation (IDA)
GO component: extrinsic component of membrane (IDA); fungal-type vacuole membrane (IDA); PAS complex (IDA)
Domains: SAC domain